MAPK8 (mitogen-activated protein kinase 8)
Signalling relations curated in SPIKE. Organism: Homo sapiens.

Member of: JNK (family)
Upstream: MAP2K4 activates (+) MAPK8. Generated from PID catalysis pid_i_200485_activator_1 and reaction (pid_i_200485) [Matsuoka 2004, PMID 15302099]
Upstream: DNA-PK inhibits (-) MAPK8 by phosphorylation [Park 2001, PMID 11749722]
Upstream: MAPK8IP1 activates (+) MAPK8 by physical interaction [Mooser 1999, PMID 9933567]
Upstream: MAP3K7 activates (+) MAPK8 by phosphorylation [Sanna 2002, PMID 11865055]
Upstream: Viral dsRNA:TLR3:TRIF:TRAF6:TAK1:TAB1:TAB2 Complex activates (+) MAPK8 by phosphorylation. MKK4 phosphorylates and activates JNKGenerated from reactome catalysis protein_kinase_activity_of_Activated_TRAF6_Phospho_TAK1_TAB1_Phospho_Tab2_Complex__cytosol_ and reaction Phosphorylation of JNK by the Activated TRAF6:Phospho-TAK1:TAB1:Phospho-Tab2 Complex [Deacon, K 1997, PMID 9162092]
Upstream: HSP70 inhibits (-) MAPK8 by physical interaction [Lanneau 2008, PMID 18266962]
Upstream: ERCC6 activates (+) MAPK8 [Fritz 2006, PMID 16319174]
Upstream: PRKDC activates (+) MAPK8 [Fritz 2006, PMID 16319174]
Upstream: ERN1 activates (+) MAPK8 [Malhi 2008, PMID 18471544]
Upstream: MAP2K7 activates (+) MAPK8 by phosphorylation [Jin 2005, PMID 15725726]
Downstream: MAPK8 regulates (effect not stated) MYC by phosphorylation. JNK pathway is selectively involved in the c-Myc-mediated apoptosis and that the apoptotic function of c-Myc is directly regulated by JNK pathway through phosphorylation at Ser-62 and Ser-71 [Noguchi 1999, PMID 10551811]
Downstream: MAPK8 inhibits (-) the regulation of BECN1 by BCL2 by phosphorylation, acting on BCL2. JNK phosphrylates BCl2 and disrupts its inhibitory binding to Beclin-1. [Wei 2008, PMID 18570871] [Pattingre 2009, PMID 19029119]
Downstream: MAPK8 inhibits (-) the regulation of FOXO3 by 14-3-3 by phosphorylation, acting on YWHAZ [Maiese 2009, PMID 18985696]
Downstream: MAPK8 activates (+) BMF by phosphorylation. Leadinf to apoptosis [Show 2008, PMID 18222916]
Downstream: MAPK8 inhibits (-) IRS1 by phosphorylation [Aguirre 2000, PMID 10722755] [Jaeschke 2004, PMID 15314024]
Downstream: MAPK8 activates (+) BAX by phosphorylation [Malhi 2008, PMID 18471544]
Downstream: MAPK8 activates (+) ELK4 by phosphorylation [Janknecht 1997, PMID 9020136]
Downstream: MAPK8 activates (+) JUN by phosphorylation. JNK (c-Jun N-terminal Kinase) phosphorylates several transcription factors including c-Jun after translocation to the nucleus.Generated from reactome catalysis protein_kinase_activity_of_JNK_P__cytosol_ and reaction Phosphorylation of c-Jun by Phospho-JNK [Yu 2000, PMID 10617656] [Dennler, S 2000, PMID 10871633] [Satoh 1992, PMID 1460037] [Ip, YT 1998, PMID 9561845] [Oltmanns 2003, PMID 12871843] [Crawley 1997, PMID 9169478]
Downstream: MAPK8 activates (+) ATF2 by phosphorylation [Livingstone 1995, PMID 7737129]
Downstream: MAPK8 activates (+) PAX2 by phosphorylation [Cai 2002, PMID 11700324]
Downstream: MAPK8 activates (+) the regulation of CFLAR by ITCH by dephosphorylation, acting on ITCH [Chang 2006, PMID 16469705]
Downstream: MAPK8 activates (+) SMAD3 by phosphorylation [Engel 1999, PMID 10601313]
Downstream: MAPK8 activates (+) JUND by phosphorylation [Vinciguerra 2004, PMID 14676207]
Downstream: MAPK8 inhibits (-) the regulation of ABL1 by 14-3-3 by phosphorylation, acting on YWHAZ [Bitomsky 2009, PMID 19788416]
Downstream: MAPK8 inhibits (-) CTBP1 by dephosphorylation [Bitomsky 2009, PMID 19788416]
Downstream: MAPK8 activates (+) STAT5A by phosphorylation [Lukosz 2009, PMID 19737086]
Downstream: MAPK8 inhibits (-) CDC25B by phosphorylation [Uchida 2009, PMID 19638579]
Downstream: MAPK8 regulates (effect not stated) PRKDC by transcription regulation [Fritz 2006, PMID 16319174]
Downstream: MAPK8 activates (+) SP1 by phosphorylation [Chuang 2008, PMID 18199680]
Downstream: MAPK8 inhibits (-) BCL2L1 by mrna stability [Malhi 2008, PMID 18471544]
Downstream: MAPK8 inhibits (-) BCL2 [Malhi 2008, PMID 18471544]
Downstream: MAPK8 inhibits (-) CFLAR by transcription regulation [Malhi 2008, PMID 18471544]
Downstream: MAPK8 activates (+) STAT1 by phosphorylation [Zhang 2004, PMID 14963018]
Downstream: MAPK8 activates (+) AP-1_I by transcription regulation, acting on FOS [Jin 2005, PMID 15725726]
Downstream: MAPK8 activates (+) f-actin by indirect, acting on Actin [Naydenov 2009, PMID 19502798]
Downstream: MAPK8 activates (+) BID [Wei 2008, PMID 18594987]
Downstream: MAPK8 inhibits (-) 14-3-3 by phosphorylation [Sunayama 2005, PMID 16009721] [Yoshida 2005, PMID 15696159]
Interacts with: BCL2L1 [PMID 15733859]; H2AX [PMID 19234442]; ATF2 (Y2H) [PMID 17145710]; ELP1 (IP) [PMID 16713569]; BCL2 [PMID 15733859]; WWOX (IP) [PMID 15580310]; PRKDC (IP) [PMID 16319174]; MAP2K7 (Y2H) [PMID 17145710]; JUN (IP) [PMID 16713569, 19527717]; MAP2K4 (Y2H) [PMID 16533805, 17145710]; XRCC5 (IP) [PMID 16319174]; FOXO4 [PMID 15538382]; XRCC6 (IP) [PMID 16713569]; HRAS (IP) [PMID 16713569]; PAX2 [PMID 11700324]; PCNA (CHIP) [PMID 19109974]; TP53 (IP) [PMID 15580310, 16713569]; SPIB [PMID 8632909]; MYC (IP) [PMID 16713569]; CRK (IP) [PMID 16713569]; MAPK8IP1 [PMID 15314024, 16840345]